Adrenal steroidogenesis pathway; targeted inhibition of 17, 20-lyase by orteronel
Phase 1b study of orteronel in postmenopausal women with hormone-receptor positive (HR+) metastatic breast cancer. Murtuza Rampurwala, et al. Invest New Drugs. ;35(1):87-94. PMC5590750, F1

Adrenal steroidogenesis pathway; targeted inhibition of 17, 20-lyase by orteronel. Abbreviations: ACTH: Adrenocorticotropic Hormone; DHEA: Dehydroepiandrosterone

Text mining of the figure suggests these Homo sapiens genes: POMC
